A drug

## Properties
  Formula: C8H7IN2OS
  Exact mass: 305.9324
  Mol weight: 306.13

## Efficacy
  Antifungal

The drug described above: Rimoprogin (JAN/INN)
KEGG drug D09851

## Cross-references
  CAS: 37750-83-7
  PubChem: 124490590
  LigandBox: D09851
